RHEA:17681: 3-hydroxyisobutyrate dehydrogenase

Enzyme classification: EC 1.1.1.31, 3-hydroxyisobutyrate dehydrogenase
Equation: 3-hydroxy-2-methylpropanoate + NAD(+) = 2-methyl-3-oxopropanoate + NADH + H(+)
Left side:
- 3-hydroxy-2-methylpropanoate [3-hydroxyisobutyrate]: CHEBI:11805; formula C4H7O3, charge -1; SMILES CC(CO)C(=O)[O-]
- NAD(+) [NAD(1−)]: CHEBI:57540; formula C21H26N7O14P2, charge -1; SMILES NC(=O)c1ccc[n+]([C@@H]2O[C@H](COP(=O)([O-])OP(=O)([O-])OC[C@H]3O[C@@H](n4cnc5c(N)ncnc54)[C@H](O)[C@@H]3O)[C@@H](O)[C@H]2O)c1
Right side:
- 2-methyl-3-oxopropanoate: CHEBI:57700; formula C4H5O3, charge -1; SMILES CC(C=O)C(=O)[O-]
- NADH [NADH(2−)]: CHEBI:57945; formula C21H27N7O14P2, charge -2; SMILES NC(=O)C1=CN([C@@H]2O[C@H](COP(=O)([O-])OP(=O)([O-])OC[C@H]3O[C@@H](n4cnc5c(N)ncnc54)[C@H](O)[C@@H]3O)[C@@H](O)[C@H]2O)C=CC1
- H(+) [hydron]: CHEBI:15378; formula H, charge 1; SMILES [H+]
Reaction SMILES (left to right): CC(CO)C(=O)[O-].NC(=O)C1=CC=C[N+]([C@@H]2O[C@H](COP(=O)([O-])OP(=O)([O-])OC[C@H]3O[C@@H](N4C=NC5=C4N=CN=C5N)[C@H](O)[C@@H]3O)[C@@H](O)[C@H]2O)=C1>>CC(C=O)C(=O)[O-].NC(=O)C1=CN([C@@H]2O[C@H](COP(=O)([O-])OP(=O)([O-])OC[C@H]3O[C@@H](N4C=NC5=C4N=CN=C5N)[C@H](O)[C@@H]3O)[C@@H](O)[C@H]2O)C=CC1.[H+]
Status: approved, chemically balanced.
Gene Ontology function: GO:0008442 3-hydroxyisobutyrate dehydrogenase activity
Cross-references: KEGG R02047
Specific form of: a primary alcohol + NAD(+) = an aldehyde + NADH + H(+) (RHEA:10736)
General form of 2 reaction(s):
- (S)-3-hydroxy-2-methylpropanoate + NAD(+) = (S)-2-methyl-3-oxopropanoate + NADH + H(+) (RHEA:31275)
- (R)-3-hydroxy-2-methylpropanoate + NAD(+) = (R)-2-methyl-3-oxopropanoate + NADH + H(+) (RHEA:56972)

Enzymes curated in Swiss-Prot (18 proteins, 15 organisms):
- Homo sapiens (Human): HIBADH, 3-hydroxyisobutyrate dehydrogenase, mitochondrial (P31937; experimental; PMID:16466957)
- Pseudomonas aeruginosa (strain ATCC 15692 / DSM 22644 / CIP 104116 / JCM 14847 / LMG 12228 / 1C / PRS 101 / PAO1): mmsB, 3-hydroxyisobutyrate dehydrogenase (P28811; experimental; PMID:1339433)
- Arabidopsis thaliana (Mouse-ear cress): At1g71180, Probable 3-hydroxyisobutyrate dehydrogenase-like 3, mitochondrial (Q949M8); At1g71170, Probable 3-hydroxyisobutyrate dehydrogenase-like 2, mitochondrial (Q9C991); At4g20930, Probable 3-hydroxyisobutyrate dehydrogenase, mitochondrial (Q9SUC0); At4g29120, Probable 3-hydroxyisobutyrate dehydrogenase-like 1, mitochondrial (Q9SZE1)
- Bos taurus (Bovine): HIBADH, 3-hydroxyisobutyrate dehydrogenase, mitochondrial (Q2HJD7)
- Caenorhabditis elegans: B0250.5, Probable 3-hydroxyisobutyrate dehydrogenase, mitochondrial (Q9XTI0)
- Dictyostelium discoideum (Social amoeba): hibA, Probable 3-hydroxyisobutyrate dehydrogenase, mitochondrial (Q54CX6)
- Drosophila melanogaster (Fruit fly): Hibadh, 3-hydroxyisobutyrate dehydrogenase, mitochondrial (Q9V8M5)
- Mesocricetus auratus (Golden hamster): HIBADH, 3-hydroxyisobutyrate dehydrogenase, mitochondrial (P86199; by similarity)
- Mus musculus (Mouse): Hibadh, 3-hydroxyisobutyrate dehydrogenase, mitochondrial (Q99L13)
- Mycobacterium bovis (strain ATCC BAA-935 / AF2122/97): mmsB, Probable 3-hydroxyisobutyrate dehydrogenase (P63936)
- Mycobacterium tuberculosis (strain ATCC 25618 / H37Rv): mmsB, Probable 3-hydroxyisobutyrate dehydrogenase (P9WNY5)
- Mycobacterium tuberculosis (strain CDC 1551 / Oshkosh): mmsB, Probable 3-hydroxyisobutyrate dehydrogenase (P9WNY4)
- Oryctolagus cuniculus (Rabbit): HIBADH, 3-hydroxyisobutyrate dehydrogenase (P32185)
- Pongo abelii (Sumatran orangutan) (Pongo pygmaeus abelii): HIBADH, 3-hydroxyisobutyrate dehydrogenase, mitochondrial (Q5R5E7)
- Rattus norvegicus (Rat): Hibadh, 3-hydroxyisobutyrate dehydrogenase, mitochondrial (P29266)

Literature: PMID:28705827
